Relations of Homo sapiens Neuromedin B (1-3) in Recon X, through Pathway Commons
The pairs below are inferred automatically from reactions and complexes. Any citations are for those, not for the pair itself.

Neuromedin B (1-3) is produced from Neuromedin B [PMID 12038963].
Neuromedin B (1-3) is used to produce Neuromedin B [PMID 12038963].